A biochemical reaction

Equation
Protodeoxyviolaceinic acid + NADPH + Oxygen + H+ <=> Protoviolaceinic acid + NADP+ + H2O

Compounds
- H2O (C00001, H2O)
- NADPH (C00005, C21H30N7O17P3)
- NADP+ (C00006, C21H29N7O17P3)
- Oxygen (C00007, O2)
- H+ (C00080, H)
- Protodeoxyviolaceinic acid (C21131, C21H15N3O2)
- Protoviolaceinic acid (C21134, C21H15N3O3)

Substrate-product pairs
- NADPH / NADP+ (RC00001)
- Protodeoxyviolaceinic acid / Protoviolaceinic acid (RC00490)

Pathways
- Staurosporine biosynthesis (map00404)
- Metabolic pathways (map01100)
- Biosynthesis of secondary metabolites (map01110)

Modules
- Violacein biosynthesis, tryptophan => violacein (M00808)

The reaction described above: protodeoxyviolaceinate,NADPH:O2 oxidoreductase
KEGG reaction R11134

Enzymes
- protodeoxyviolaceinate monooxygenase (EC 1.14.13.217)

Orthologs
- protodeoxyviolaceinate monooxygenase (vioD, K20089)

Comment
- NADH (see R11158)

Cross-references
- RHEA: 49127
